MAP2K1
Oryctolagus cuniculus, iPTMnet

Note: the organism is that of the substrates

Substrates (phosphorylation sites) (1):
- MAP2K1 (mitogen-activated protein kinase kinase 1): S218 (RLIMS-P); PMID 7873542
